Mepyramine H1-Antihistamine Blood Vessel Constriction Action Pathway (SMP0175002, PW176689)

Organism: Homo sapiens
Category: Metabolite Pathway / Drug Action

Description:
Mepyramine is an antihistamine agent used for the symptomatic treatment of allergy, hypersensitivity reactions, and pruritic skin disorders. H1-antihistamines interfere with the agonist action of histamine at the H1 receptor and are administered to attenuate inflammatory process in order to treat conditions such as allergic rhinitis, allergic conjunctivitis, and urticaria. H1-antihistamines act on H1 receptors in T-cells to inhibit the immune response, in blood vessels to constrict dilated blood vessels, and in smooth muscles of lungs and intestines to relax those muscles. Allergies causes blood vessel dilation which causes swelling (edema) and fluid leakage. Clemastine inhibits the H1 histamine receptor on blood vessel endothelial cells. This normally activates the Gq signalling cascade which activates phospholipase C which catalyzes the production of Inositol 1,4,5-trisphosphate (IP3) and Diacylglycerol (DAG). Because of the inhibition, IP3 doesn't activate the release of calcium from the sarcoplasmic reticulum, and DAG doesn't activate the release of calcium into the cytosol of the endothelial cell. This causes a low concentration of calcium in the cytosol, and it, therefore, cannot bind to calmodulin. Calcium bound calmodulin is required for the activation of the calmodulin-binding domain of nitric oxide synthase. The inhibition of nitric oxide synthesis prevents the activation of myosin light chain phosphatase. This causes an accumulation of myosin light chain-phosphate which causes the muscle to contract and the blood vessel to constrict, decreasing the swelling and fluid leakage from the blood vessels caused by allergens.

Proteins:
Protein kinase C alpha type (PRKCA, P17252); Histamine H1 receptor (HRH1, P35367); Nitric oxide synthase, endothelial (NOS3, P29474); Voltage-dependent P/Q-type calcium channel subunit alpha-1A (CACNA1A, O00555); Voltage-dependent L-type calcium channel subunit beta-1 (CACNB1, Q02641); Voltage-dependent calcium channel subunit alpha-2/delta-2 (CACNA2D2, Q9NY47); Inositol 1,4,5-trisphosphate receptor type 1 (ITPR1, Q14643); Myosin light chain 3 (MYL3, P08590); Calmodulin-1 (CALM1, P0DP23); Myosin light chain kinase, smooth muscle (MYLK, Q15746); Phospholipase; Calmodulin

Genes in the diagram:
GNAQ, PLCB1, PPP1CB

Compounds and other labels in the diagram:
Activation; Calcium; Citrulline; diacylglycerol; FAD; Flavin Mononucleotide; Histamine; Hydrogen Ion; Inhibition; Inositol 1,4,5-trisphosphate; L-Arginine; Magnesium; Manganese; Mepyramine; NADP; NADPH; Nitric oxide; Oxygen; Phosphatidylinositol 4,5-bisphosphate; Protein; Tetrahydrobiopterin; Water

References:
PMID 22035879, PMID 7913608, PMID 2174351, PMID 26499181, PMID 11752352, PMID 2890562, PMID 6387510, PMID 1678430, PMID 4074605, PMID 6449094, PMID 6385987, PMID 7925473, PMID 12508121, PMID 3417683, PMID 3357795, PMID 2789520, PMID 11118617